17beta-estradiol + reduced [NADPH--hemoprotein reductase] + O2 = 2-hydroxy-17beta-estradiol + oxidized [NADPH--hemoprotein reductase] + H2O + H(+)
Rhea reaction RHEA:47212

Left side:
- 17beta-estradiol [17β-estradiol]: CHEBI:16469; formula C18H24O2, charge 0; SMILES C[C@]12CC[C@@H]3c4ccc(O)cc4CC[C@H]3[C@@H]1CC[C@@H]2O
- reduced [NADPH--hemoprotein reductase]: GENERIC:11964; reactive part FMNH2 (CHEBI:57618)
- O2 [dioxygen]: CHEBI:15379; formula O2, charge 0; SMILES O=O
Right side:
- 2-hydroxy-17beta-estradiol [2-hydroxy-17β-estradiol]: CHEBI:28744; formula C18H24O3, charge 0; SMILES C[C@]12CC[C@@H]3c4cc(O)c(O)cc4CC[C@H]3[C@@H]1CC[C@@H]2O
- oxidized [NADPH--hemoprotein reductase]: GENERIC:11965; reactive part FMN (CHEBI:58210)
- H2O [water]: CHEBI:15377; formula H2O, charge 0; SMILES O
- H(+) [hydron]: CHEBI:15378; formula H, charge 1; SMILES [H+]
Reaction SMILES (left to right): [H][C@@]12CCC3=CC(O)=CC=C3[C@@]1([H])CC[C@]1(C)[C@@H](O)CC[C@@]21[H].CC1=C(C)C=C2C(=C1)NC1=C(NC(=O)NC1=O)N2C[C@H](O)[C@H](O)[C@H](O)COP(=O)([O-])[O-].O=O>>[H][C@@]12CCC3=C(C=C(O)C(O)=C3)[C@@]1([H])CC[C@]1(C)[C@@H](O)CC[C@@]21[H].CC1=C(C)C=C2C(=C1)/N=C1/C(=O)[N-]C(=O)N=C1N2C[C@H](O)[C@H](O)[C@H](O)COP(=O)([O-])[O-].[H]O[H].[H+]
Status: approved, chemically balanced.
Gene Ontology function: GO:0101021 estrogen 2-hydroxylase activity

Enzymes curated in Swiss-Prot (33 proteins, 15 organisms):
- Homo sapiens (Human): CYP1A1, Cytochrome P450 1A1 (P04798; physiological direction left-to-right; experimental; PMID:11555828, PMID:12865317, PMID:15805301); CYP1A2, Cytochrome P450 1A2 (P05177; physiological direction left-to-right; experimental; PMID:11555828, PMID:12865317); CYP3A4, Cytochrome P450 3A4 (P08684; physiological direction left-to-right; experimental; PMID:11555828, PMID:12865317); CYP2C9, Cytochrome P450 2C9 (P11712; physiological direction left-to-right; experimental; PMID:12865317); CYP2B6, Cytochrome P450 2B6 (P20813; physiological direction left-to-right; experimental; PMID:12865317, PMID:21289075); CYP3A5, Cytochrome P450 3A5 (P20815; physiological direction left-to-right; experimental; PMID:12865317); CYP3A7, Cytochrome P450 3A7 (P24462; physiological direction left-to-right; experimental; PMID:12865317, PMID:14559847); CYP1B1, Cytochrome P450 1B1 (Q16678; physiological direction left-to-right; experimental; PMID:10426814, PMID:11555828, PMID:12865317, PMID:22888116, PMID:23821647)
- Mus musculus (Mouse): Cyp1a1, Cytochrome P450 1A1 (P00184; physiological direction left-to-right; by similarity); Cyp1a2, Cytochrome P450 1A2 (P00186; physiological direction left-to-right; by similarity); Cyp1b1, Cytochrome P450 1B1 (Q64429; physiological direction left-to-right; experimental; PMID:23821647)
- Rattus norvegicus (Rat): Cyp1a1, Cytochrome P450 1A1 (P00185; physiological direction left-to-right; by similarity); Cyp1a2, Cytochrome P450 1A2 (P04799; physiological direction left-to-right; by similarity); Cyp1b1, Cytochrome P450 1B1 (Q64678; physiological direction left-to-right; experimental; PMID:23821647)
- Balaenoptera acutorostrata (Common minke whale) (Balaena rostrata): CYP1A2, Cytochrome P450 1A2 (Q3LFT9; physiological direction left-to-right; by similarity); CYP1A1, Cytochrome P450 1A1 (Q3LFU0; physiological direction left-to-right; by similarity)
- Callithrix jacchus (White-tufted-ear marmoset) (Simia Jacchus): CYP1A2, Cytochrome P450 1A2 (O77810; physiological direction left-to-right; by similarity)
- Canis lupus familiaris (Dog) (Canis familiaris): CYP1A1, Cytochrome P450 1A1 (P56590; physiological direction left-to-right; by similarity); CYP1A2, Cytochrome P450 1A2 (P56592; physiological direction left-to-right; by similarity)
- Cavia porcellus (Guinea pig): CYP1A1, Cytochrome P450 1A1 (Q06367; physiological direction left-to-right; by similarity); CYP1A2, Cytochrome P450 1A2 (Q64391; physiological direction left-to-right; by similarity)
- Felis catus (Cat) (Felis silvestris catus): CYP1A2, Cytochrome P450 1A2 (Q5KQT6; physiological direction left-to-right; by similarity); CYP1A1, Cytochrome P450 1A1 (Q5KQT7; physiological direction left-to-right; by similarity)
- Macaca fascicularis (Crab-eating macaque) (Cynomolgus monkey): CYP1A2, Cytochrome P450 1A2 (O77809; physiological direction left-to-right; by similarity); CYP1A1, Cytochrome P450 1A1 (P33616; physiological direction left-to-right; by similarity)
- Macaca fuscata fuscata (Japanese macaque): CYP1A2, Cytochrome P450 1A2 (Q4H4C3; physiological direction left-to-right; by similarity)
- Macaca mulatta (Rhesus macaque): CYP1A1, Cytochrome P450 1A1 (Q6GUR1; physiological direction left-to-right; by similarity)
- Mesocricetus auratus (Golden hamster): CYP1A2, Cytochrome P450 1A2 (P24453; physiological direction left-to-right; by similarity); CYP1A1, Cytochrome P450 1A1 (Q00557; physiological direction left-to-right; by similarity)
- Oryctolagus cuniculus (Rabbit): CYP1A2, Cytochrome P450 1A2 (P00187; physiological direction left-to-right; by similarity); CYP1A1, Cytochrome P450 1A1 (P05176; physiological direction left-to-right; by similarity)
- Ovis aries (Sheep): CYP1A1, Cytochrome P450 1A1 (P56591; physiological direction left-to-right; by similarity)
- Pongo abelii (Sumatran orangutan) (Pongo pygmaeus abelii): CYP1A2, Cytochrome P450 1A2 (Q5RBQ1; physiological direction left-to-right; by similarity)

Literature: PMID:12865317, PMID:14559847, PMID:8790407, PMID:11555828
